sulfide oxidation IV (mitochondria)

Organisms with evidence: Homo sapiens, Acidithiobacillus ferrooxidans, Arabidopsis thaliana
Source: MetaCyc
The source copy stores no step order; order and directions below are inferred from shared metabolites.

Reactions in order:
1. S-sulfanylglutathione + sulfite + H+ => glutathione + thiosulfate (EC 2.8.1.1; RXN-19040)
   enzyme: thiosulfate sulfurtransferase [Homo sapiens], encoded by TST (Q16762); located in extracellular space, mitochondrial inner membrane, mitochondrion, mitochondrial lumen
   follows step 2, 4
2. hydrogen sulfide + glutathione + an electron-transfer quinone => S-sulfanylglutathione + an electron-transfer quinol (EC 1.8.5.8; RXN-19036)
   enzyme: sulfide-glutathione quinone oxidoreductase [Homo sapiens], encoded by SQRDL (CGI-44); cofactors: FAD; located in mitochondrion
   follows step 4
3. S-sulfanylglutathione + oxygen => S-sulfinatoglutathione + H+ (EC 1.13.11.18; FESGSHTHIO-RXN)
   enzyme: S-sulfanylglutathione dioxygenase, gene not recorded (protein glutathione-dependent sulfur dioxygenase subunit)
   enzyme: S-sulfanylglutathione dioxygenase [Acidithiobacillus ferrooxidans], encoded by sdo (B7J413)
4. S-sulfinatoglutathione + H2O => glutathione + sulfite + H+ (RXN-16574; spontaneous)
   enzyme: Persulfide dioxygenase ETHE1, mitochondrial [Homo sapiens], encoded by ETHE1 (O95571); located in mitochondrial lumen, mitochondrion, cytoplasm, nuclear lumen, nucleus
5. sulfite + oxygen + H2O => hydrogen peroxide + sulfate (EC 1.8.3.1; SULFITE-OXIDASE-RXN)
   enzyme: sulfite oxidase, gene not recorded (protein SO subunit)
   enzyme: sulfite oxidase [Homo sapiens], encoded by SUOX (P51687); cofactors: bis(guanylyl molybdopterin) cofactor, heme b, heme d; located in mitochondrion
   enzyme: sulfite oxidase [Arabidopsis thaliana], encoded by SOX

Genes (6): TST, SQRDL, sdo, ETHE1, SUOX, SOX

Identifier: PWY-7927
Pathway class: Sulfide Oxidation
Expected taxonomic range: Mammalia
